Candidate Homo sapiens genes, from OCR of the figure and alias matching: RHO, CDC42, CD28

Caption: The canonical pathway represented by differentially expressed proteins in the BALF between progressive and non-progressive sarcoidosis implementing Overlapping Canonical Pathway functionality in IPA. The 121 differentially expressed proteins map to twenty-seven canonical pathways. Each canonical pathway is represented as a node. The edges indicated at least two proteins between the nodes to indicate shared biological function. The Th1 pathway, CD28 signaling, CDC-42 signaling and IL-8 signaling are highly-connected nodes detected with this analysis.
Paper: Novel protein pathways in development and progression of pulmonary sarcoidosis. Maneesh Bhargava, et al. Sci Rep. 2020;10:13282. PMC7413390, F5
Pathway figure: Canonical pathway represented by differentially expressed proteins in the BALF between progressive and non-progressive sarcoidosis implementing Overlapping Canonical Pathway functionality in IPA
